P-cumate degradation: steps and enzymes across species

Class: Aromatic compound metabolism. Curated in 2 organisms.

Sub-pathway: acetaldehyde and pyruvate from p-cumate
Members:
- p-cumate 2,3-dioxygenase system, ferredoxin--NAD(+) reductase component (EC 1.18.1.3), 1 protein: 2 reduced [2Fe-2S]-[ferredoxin] + NAD(+) + H(+) = 2 oxidized [2Fe-2S]-[ferredoxin] + NADH
- p-cumate 2,3-dioxygenase system, large oxygenase component (EC 1.14.12.25), 1 protein: p-cumate + NADH + O2 + H(+) = (2R,3S)-2,3-dihydroxy-2,3-dihydro-p-cumate + NAD(+)
- p-cumate 2,3-dioxygenase system, small oxygenase component, 1 protein
- p-cumate 2,3-dioxygenase system, ferredoxin component, 1 protein
Step 2 of 7:
- 2,3-dihydroxy-2,3-dihydro-p-cumate dehydrogenase (EC 1.3.1.58), 2 proteins: (2R,3S)-2,3-dihydroxy-2,3-dihydro-p-cumate + NAD(+) = 2,3-dihydroxy-p-cumate + NADH + H(+)
Step 3 of 7:
- 2,3-dihydroxy-p-cumate 3,4-dioxygenase (EC 1.13.11.-), 1 protein: 2,3-dihydroxy-p-cumate + O2 = 3-carboxy-2-hydroxy-7-methyl-6-oxo-(2Z,4Z)-octadienoate + H(+)
Step 7 of 7:
- 4-hydroxy-2-oxovalerate aldolase 2 (EC 4.1.3.39), 1 protein: (S)-4-hydroxy-2-oxopentanoate = acetaldehyde + pyruvate
